Mercury
Lumbricus terrestris, Comparative Toxicogenomics Database, MeSH D008628

Mercury results in increased expression of protein:
- HSPA8 (PMID 11599577)
